Organism: Homo sapiens
Source: SignaLink function, function

Members (126):
- AATK, ACTR2, ACVR1, ACVR1B, ACVR1C, ACVR2B, ACVRL1, AKT1, ALK, AMHR2, AXL, BMPR1A, BMPR1B, BMPR2, CNTFR, CRLF1, CRLF2, CSF2RA, CSF3R, DDR1, DDR2, EGFR, EPHA1, EPHA2, EPHA3, EPHA4, EPHA5, EPHA6, EPHA7, EPHA8, EPHB1, EPHB2, EPHB3, EPHB4, EPOR, ERBB2, ERBB3, ERBB4, ESR1, FGF9, FGFR2, FGFR3, FLT1, FLT3, FLT4, FZD1, FZD3, FZD4, FZD5, FZD7
- FZD8, FZD9, GAS1, GHR, IFNAR1, IFNAR2, IFNGR1, IFNGR2, IFNLR1, IGF1R, IGF2R, IL10RA, IL10RB, IL11RA, IL12RB1, IL13RA1, IL13RA2, IL15RA, IL1R1, IL20RA, IL20RB, IL21R, IL22RA1, IL22RA2, IL23R, IL27RA, IL2RG, IL31RA, IL3RA, IL4R, IL5RA, IL6R, IL6ST, IL7R, IL9R, KDR, KIT, LEPR, LIFR, LMTK2, LRP2, LRP6, LTK, MERTK, MET, MPL, MST1R, MUSK, NOTCH1, NOTCH2
- NOTCH3, NOTCH4, NR3C1, NRIP1, NTRK1, NTRK2, NTRK3, OSMR, PDGFRA, PGR, PRKCA, PRLR, PTCH1, PTCH2, PTPRZ1, RET, ROR1, ROR2, ROS1, RYK, TEK, TGFBR1, TGFBR2, TIE1, TLE1, TYRO3

Category: Receptor